Biosynthesis of phoslactomycin B in Streptomyces sp. HK803

Organism: Streptomyces sp. HK803 (NCBI taxon 244967)
Biosynthetic class: PKS
Locus: AY354515.1
Annotation: completeness unknown, quality questionable.

Compounds
- phoslactomycin B: C25H40NO8P, 513.2492 Da; SMILES CC[C@H]1C=CC(=O)O[C@@H]1\C=C\C(O)(CCN)[C@@H](C[C@@H](O)\C=C/C=C\C1CCCCC1)OP(O)(O)=O; bioactivity: antifungal, cytotoxic; database ids npatlas:NPA014048, pubchem:11497184

Genes, in cluster order
- plmR5 (AAQ84139.1; 941 aa, - strand): PlmR5. predicted role: regulatory
- plmR4 (AAQ84140.1; 851 aa, + strand): PlmR4. predicted role: regulatory
- plmR3 (AAQ84141.1; 213 aa, + strand): PlmR3. predicted role: regulatory
- plmR2 (AAQ84142.1; 535 aa, + strand): PlmR2. predicted role: regulatory
- plm8 (AAQ84143.1; 256 aa, - strand): Plm8. predicted role: biosynthetic, additional; domain order Thioesterase
- plm4 (AAQ84144.1; 1599 aa, + strand): Plm4. predicted role: biosynthetic; domain order PKS_KS(Modular-KS) - PKS_AT - PKS_KR - PKS_PP - PKS_Docking_Cterm
- plm5 (AAQ84145.1; 1859 aa, + strand): Plm5. predicted role: biosynthetic; domain order PKS_Docking_Nterm - PKS_KS(Modular-KS) - PKS_AT - PKS_DH - PKS_KR - ACP - PKS_Docking_Cterm
- plm6 (AAQ84146.1; 1582 aa, + strand): Plm6. predicted role: biosynthetic; domain order PKS_KS(Modular-KS) - PKS_AT - PKS_KR - PKS_PP - PKS_Docking_Cterm
- plm7 (AAQ84147.1; 1802 aa, + strand): Plm7. predicted role: biosynthetic; domain order PKS_Docking_Nterm - PKS_KS(Modular-KS) - PKS_AT - PKS_KR - PKS_PP - Thioesterase
- plmT8 (AAQ84148.1; 571 aa, + strand): PlmT8. predicted role: biosynthetic, additional
- plmT7 (AAQ84149.1; 448 aa, + strand): PlmT7. predicted role: biosynthetic, additional; domain order PKS_ER
- plmT6 (AAQ84150.1; 76 aa, + strand): PlmT6. predicted role: other
- plmT5 (AAQ84151.1; 263 aa, + strand): PlmT5. predicted role: biosynthetic, additional; domains APH
- plmT4 (AAQ84152.1; 403 aa, + strand): PlmT4. predicted role: biosynthetic, additional; domains p450
- plmT3 (AAQ84153.1; 403 aa, + strand): PlmT3. predicted role: transport
- plmT2 (AAQ84154.1; 215 aa, + strand): PlmT2
- plmT1 (AAQ84155.1; 360 aa, - strand): PlmT1. predicted role: biosynthetic, additional; domain order Aminotran_1_2
- plm1 (AAQ84156.1; 2438 aa, + strand): Plm1. predicted role: biosynthetic; domain order PKS_AT - ACP - PKS_KS(Modular-KS) - PKS_AT - PKS_DH - PKS_KR - PKS_PP - PKS_Docking_Cterm
- plm2-3 (AAQ84157.1; 3362 aa, + strand): Plm2-3. predicted role: biosynthetic; domain order PKS_Docking_Nterm - PKS_KS(Modular-KS) - PKS_AT - PKS_DH - PKS_KR - ACP - PKS_KS(Modular-KS) - PKS_AT - PKS_KR - PKS_PP - PKS_Docking_Cterm
- plmJK (AAQ84158.1; 1003 aa, + strand): PlmJK. predicted role: biosynthetic, additional; domain order AMP-binding
- plmL (AAQ84159.1; 388 aa, + strand): PlmL. predicted role: biosynthetic, additional; domains Acyl-CoA_dh_N, Acyl-CoA_dh_M, Acyl-CoA_dh_1
- chcA (AAQ84160.1; 280 aa, + strand): ChcA. predicted role: biosynthetic, additional; domain order PKS_KR
- plmM (AAQ84161.1; 692 aa, + strand): PlmM. predicted role: biosynthetic, additional; domains Pyr_redox_2
- plmR1 (AAQ84162.1; 939 aa, - strand): PlmR1. predicted role: regulatory
- plmI (AAQ84163.1; 397 aa, + strand): PlmI
- plmS2 (AAQ84164.1; 399 aa, - strand): PlmS2. predicted role: biosynthetic, additional; domains p450
- plmS3 (AAQ84165.1; 306 aa, - strand): PlmS3. predicted role: biosynthetic, additional; domains PF00561
- plmS4 (AAQ84166.1; 414 aa, - strand): PlmS4. predicted role: transport

References: PMID 12819191